LARP4B (La ribonucleoprotein domain family, member 4B)
Signalling relations curated in SPIKE. Organism: Homo sapiens.

- Interacts with: CCNA1 (Y2H) [PMID 17145710]